Type: protein
Organism: Homo sapiens

Targets:
1. [this protein] is a component of Polycomb repressive complex 2 (complex). PMID 23110252
2. [this protein] is a component of SUZ12/[this protein] (complex). PMID 16712789

Regulator: EED
Identifier: O75530
Protein name: Polycomb protein EED